Operon: ldtC
Species: Escherichia coli K-12 MG1655
Database: RegulonDB 14.5
Location: 1169412-1170374, reverse strand
Promoter sequences: the transcription start is the capital letter

Genes in order:
1. ldtC (b1113): L,D-transpeptidase LdtC

Transcription units:
- ldtC, from promoter ldtCp (sigma70), start -43 from ldtC, sequence ttacaaattctttgcacttccctgcactatccgacactgtcaccatccataattcaggctTatctgtttattacaataacc; activated by CpxR-phosphorylated; repressed by MicA. Weak evidence.
